Pantothenate and CoA biosynthesis in Escherichia coli
Subsystem of Kim2021 - Development of a Genome-Scale Metabolic Model and Phenome Analysis of the Probiotic Escherichia coli Strain Nissle 1917 (BioModels BIOMD0000001062), a genome-scale metabolic model of Escherichia coli. It holds 11 reactions and 12 genes.
The model assigns no subsystems; reactions are grouped by the KEGG pathway of their KEGG reaction, so a group may be only a fragment of its pathway.

1. Valine transaminase (VALTA), EC 2.6.1.42, 2.6.1.6
   L-Valine + 2-Oxoglutarate <=> 3-Methyl-2-oxobutanoate + L-Glutamate  (cytosol)
   Genes: ilvE [ECOLIN_RS21660]
   Rhea 24813, 24816; KEGG R01214; MetaNetX MNXR96230

2. 3-methyl-2-oxobutanoate hydroxymethyltransferase (MOHMT), EC 2.1.2.11
   3-Methyl-2-oxobutanoate + H2O + 5,10-Methylenetetrahydrofolate => 2-Dehydropantoate + 5,6,7,8-Tetrahydrofolate  (cytosol)
   Genes: panB [ECOLIN_RS00745]
   Rhea 11824, 11827; KEGG R01226; MetaNetX MNXR101702

3. 2-dehydropantoate 2-reductase (DPR), EC 1.1.1.169
   2-Dehydropantoate + H+ + NADPH => (R)-Pantoate + NADP+  (cytosol)
   Genes: panE [ECOLIN_RS02560] or ilvC [ECOLIN_RS21680]
   Rhea 16233, 16234; KEGG R02472; MetaNetX MNXR97779

4. Pantothenate synthase (PANTS), EC 6.3.2.1
   Beta-Alanine + ATP + (R)-Pantoate => AMP + H+ + (R)-Pantothenate + Diphosphate  (cytosol)
   Genes: panC [ECOLIN_RS00740]
   Rhea 10914, 10913; KEGG R02473; MetaNetX MNXR102345

5. Pantothenate kinase (PNTK), EC 2.7.1.33
   (R)-Pantothenate + ATP => D-4'-Phosphopantothenate + ADP + H+  (cytosol)
   Genes: coaA [ECOLIN_RS22940]
   Rhea 16376, 16375; KEGG R03018; MetaNetX MNXR103050

6. Phosphopantothenate-cysteine ligase (PPNCL2), EC 6.3.2.5
   D-4'-Phosphopantothenate + CTP + L-Cysteine => N-((R)-4-Phosphopantothenoyl)-L-cysteine + CMP + H+ + Diphosphate  (cytosol)
   Genes: dfp [ECOLIN_RS20735]
   Rhea 19399, 19400; KEGG R04231; MetaNetX MNXR103119

7. Phosphopantothenoylcysteine decarboxylase (PPCDC), EC 4.1.1.36
   N-((R)-4-Phosphopantothenoyl)-L-cysteine + H+ => Pantetheine 4'-phosphate + CO2  (cytosol)
   Genes: dfp [ECOLIN_RS20735]
   Rhea 16793, 16796; KEGG R03269; MetaNetX MNXR103098

8. Pantetheine-phosphate adenylyltransferase (PTPATi), EC 2.7.7.3
   ATP + H+ + Pantetheine 4'-phosphate => Dephospho-CoA + Diphosphate  (cytosol)
   Genes: coaD [ECOLIN_RS20710]
   Rhea 19803, 19802; KEGG R03035; MetaNetX MNXR95892

9. Dephospho-CoA kinase (DPCOAK), EC 2.7.1.24
   ATP + Dephospho-CoA => ADP + CoA + H+  (cytosol)
   Genes: coaE [ECOLIN_RS00555]
   Rhea 18248, 18245; KEGG R00130; MetaNetX MNXR97762

10. Aspartate 1-decarboxylase (ASP1DC), EC 4.1.1.15, 4.1.1.11
   L-Aspartate + H+ => Beta-Alanine + CO2  (cytosol)
   Genes: panD [ECOLIN_RS00725]
   Rhea 19500, 19499; KEGG R00489; MetaNetX MNXR96077

11. Dihydrouracil dehydrogenase (NAD) (DURADx), EC 1.3.1.1
   5,6-dihydrouracil + NAD+ <=> H+ + NADH + Uracil  (cytosol)
   Genes: preA [ECOLIN_RS12565] and preT [ECOLIN_RS12560]
   Rhea 20189, 20192; KEGG R00977; MetaNetX MNXR97816

Genes: ilvE, dfp, coaD, coaA, coaE, panD, panB, panE, ilvC, preA, preT, panC